ModelSEED biochemistry: compounds

2-oxobut-3-enanoate (cpd21902): formula C4H3O3, charge -1, mass 100.0; SMILES C=CC(=O)C(=O)[O-]; InChIKey DGUBLKUCHAAUFT-UHFFFAOYSA-M; MetaCyc 2-OXOBUT-3-ENANOATE; reaction: H2O + 3-methyl-5-hydroxy-6-(3-carboxy-3-oxopropenyl)-1H-2-pyridon => 2-oxobut-3-enanoate + 2,5,6-trihydroxy-3-methylpyridine (rxn24161)
2-Or-3-Hydroxy-Fatty-Acids (cpd21903): synonyms a 3- or 2-hydroxy fatty acid; MetaCyc 2-Or-3-Hydroxy-Fatty-Acids; reaction: H2O2 + Fatty-Acids <=> H2O + 2-Or-3-Hydroxy-Fatty-Acids (rxn22169)
2-phenyl-2-(1-piperdinyl)propane (cpd21905): formula C14H22N, charge 1, mass 203.0; SMILES CC(C)(c1ccccc1)[NH+]1CCCCC1; InChIKey HORGQLWAZQOQNU-UHFFFAOYSA-O; synonyms PPP; MetaCyc 2-PHENYL-2-1-PIPERDINYLPROPANE
2-phosphono-3-sulfoproprionate (cpd21907): formula C2H2O8PS, charge -3, mass 220.0; SMILES O=C([O-])C(P(=O)([O-])O)S(=O)(=O)[O-]; InChIKey VBVRZFXJOVCTGU-UHFFFAOYSA-K; MetaCyc 2-PHOSPHONO-3-SULFOPROPRIONATE
2-thiouridine (cpd21911): formula C9H12N2O5S, charge 0, mass 260.0; SMILES O=c1ccn([C@@H]2O[C@H](CO)[C@@H](O)[C@H]2O)c(=S)[nH]1; InChIKey GJTBSTBJLVYKAU-XVFCMESISA-N; synonyms s2U; MetaCyc 2-THIOURIDINE; reaction: ATP + H+ + L-Cysteine + Uridine <=> PPi + AMP + L-Alanine + 2-thiouridine (rxn30978)
2-ureido-propionate (cpd21912): formula C4H7N2O3, charge -1, mass 132.0; SMILES C[C@@H](NC(N)=O)C(=O)[O-]; InChIKey LUSWEUMSEVLFEQ-UWTATZPHSA-M; synonyms 2-ureido-propanoate; N-carbamoyl-D-alanine; carbamoyl-D-alanine; MetaCyc 2-UREIDO-PROPIONATE
2-hydroxyacyl-glutathiones (cpd21914): formula C12H17N3O8RS, charge -1; SMILES *C(=O)C(O)SC[C@H](NC(=O)CC[C@H]([NH3+])C(=O)[O-])C(=O)NCC(=O)[O-]; synonyms S-(2-hydroxyacyl)glutathione; MetaCyc 2-hydroxyacyl-glutathiones; reaction: H2O + 2-hydroxyacyl-glutathiones <=> GSH + 2-Hydroxy-carboxylates (rxn24519)
2-methylpropanaloxime (cpd21915): MetaCyc 2-methylpropanaloxime; reaction: S-Adenosyl-L-methionine + 2-methylpropanaloxime <=> S-Adenosyl-homocysteine + H+ + 2-Methylpropanal O-methyloxime (rxn19939)
2-o-methyladenosine-rRNAs (cpd21916): formula C11H13N5O10P2R2, charge -2; SMILES *OP(=O)([O-])OC[C@H]1O[C@@H](n2cnc3c(N)ncnc32)[C@H](OC)[C@@H]1OP(=O)([O-])O*; synonyms a 2'-O-methyladenosine in rRNA; a 2-O-methyladenosine in tRNAHis; tRNAHis containing 2-O-methyladenosine; MetaCyc 2-o-methyladenosine-rRNAs, His-tRNA-2-O-MeAdenosines; reaction: S-Adenosyl-L-methionine + rRNA-Holder <=> S-Adenosyl-homocysteine + 2-o-methyladenosine-rRNAs (rxn17430)
21S-rRNA-2-O-methyluridine2791 (cpd21920): formula C10H12N2O12P2R2, charge -2; SMILES *OP(=O)([O-])OC[C@H]1O[C@@H](n2ccc(=O)[nH]c2=O)[C@H](OC)[C@@H]1OP(=O)([O-])O*; synonyms a 2'-O-methyluridine2791 in 21S rRNA; MetaCyc 21S-rRNA-2-O-methyluridine2791; reaction: S-Adenosyl-L-methionine + 21S-rRNA-uridine-2791 <=> S-Adenosyl-homocysteine + H+ + 21S-rRNA-2-O-methyluridine2791 (rxn21967)
21S-rRNA-Pseudouridine-2819 (cpd21921): formula C9H10N2O12P2R2, charge -2; SMILES *OP(=O)([O-])OC[C@H]1O[C@@H](c2c[nH]c(=O)[nH]c2=O)[C@H](O)[C@@H]1OP(=O)([O-])O*; synonyms a 21S rRNA pseudouridine 2819; a pseudouridine 2819 in 21S rRNA; MetaCyc 21S-rRNA-Pseudouridine-2819; reaction: 21S-rRNA-uridine-2819 <=> 21S-rRNA-Pseudouridine-2819 (rxn22951)
21S-rRNA-uridine-2791 (cpd21922): formula C9H10N2O12P2R2, charge -2; SMILES *OP(=O)([O-])OC[C@H]1O[C@@H](n2ccc(=O)[nH]c2=O)[C@H](O)[C@@H]1OP(=O)([O-])O*; synonyms a uridine2791 in 21S rRNA; MetaCyc 21S-rRNA-uridine-2791; reaction: S-Adenosyl-L-methionine + 21S-rRNA-uridine-2791 <=> S-Adenosyl-homocysteine + H+ + 21S-rRNA-2-O-methyluridine2791 (rxn21967)
21S-rRNA-uridine-2819 (cpd21923): formula C9H10N2O12P2R2, charge -2; SMILES *OP(=O)([O-])OC[C@H]1O[C@@H](n2ccc(=O)[nH]c2=O)[C@H](O)[C@@H]1OP(=O)([O-])O*; synonyms 21S rRNA uridine2819; a uridine2819 in 21S rRNA; MetaCyc 21S-rRNA-uridine-2819; reaction: 21S-rRNA-uridine-2819 <=> 21S-rRNA-Pseudouridine-2819 (rxn22951)
23-Cyclic-Nucleotides (cpd21924): MetaCyc 23-Cyclic-Nucleotides; reaction: H2O + RNA-Holder <=> 23-Cyclic-Nucleotides (rxn17841)
23-Diaminopropanoate (cpd21925): formula C3H8N2O2, charge 0, mass 104.0; SMILES NC(C[NH3+])C(=O)[O-]; InChIKey PECYZEOJVXMISF-UHFFFAOYSA-N; synonyms 2-amino-3-ammoniopropanoate; 3-aminoalanine zwitterion; MetaCyc 23-Diaminopropanoate; reaction: H2O + H+ + 23-Diaminopropanoate <=> 2 NH3 + Pyruvate (rxn18960)
2,3-pentane-dione (cpd21927): formula C5H8O2, charge 0, mass 100.0; SMILES CCC(=O)C(C)=O; InChIKey TZMFJUDUGYTVRY-UHFFFAOYSA-N; MetaCyc 23-PENTANEDIONE; reaction: NADP + 3-hydroxypentan-2-one <=> NADPH + H+ + 2,3-pentane-dione (rxn57195)
23-cyclic-nucloetide-PO4 (cpd21928): formula C5H7O6PR, charge -1; SMILES *[C@@H]1O[C@H](CO)[C@H]2OP(=O)([O-])O[C@H]21; synonyms 2',3' -cyclic nucleotide phosphate; a 2',3' -cyclic nucleotide; MetaCyc 23-cyclic-nucloetide-PO4; reaction: RNA-Holder <=> 23-cyclic-nucloetide-PO4 + 3-phosphooligonucleotides (rxn26311)
23S-RRNA-N2-METHYLGUANINE2445 (cpd21929): formula C11H13N5O11P2R2, charge -2; SMILES *OP(=O)([O-])OC[C@H]1O[C@@H](n2cnc3c(=O)[nH]c(NC)nc32)[C@H](O)[C@@H]1OP(=O)([O-])O*; synonyms an N2-methylguanine2445 in 23S rRNA; MetaCyc 23S-RRNA-N2-METHYLGUANINE2445; reaction: S-Adenosyl-L-methionine + 23S-rRNA-guanine-2445 <=> S-Adenosyl-homocysteine + H+ + 23S-RRNA-N2-METHYLGUANINE2445 (rxn21964)
23S-rRNA-2-O-methylcytidine1920 (cpd21931): formula C10H13N3O11P2R2, charge -2; SMILES *OP(=O)([O-])OC[C@H]1O[C@@H](n2ccc(N)nc2=O)[C@H](OC)[C@@H]1OP(=O)([O-])O*; synonyms a 2'-O-methylcytidine1920 in 23S rRNA; MetaCyc 23S-rRNA-2-O-methylcytidine1920; reaction: S-Adenosyl-L-methionine + 23S-rRNA-cytidine-1920 <=> S-Adenosyl-homocysteine + H+ + 23S-rRNA-2-O-methylcytidine1920 (rxn22926)
23S-rRNA-2-O-methylcytidine2498 (cpd21932): formula C10H13N3O11P2R2, charge -2; SMILES *OP(=O)([O-])OC[C@H]1O[C@@H](n2ccc(N)nc2=O)[C@H](OC)[C@@H]1OP(=O)([O-])O*; synonyms a 2-O-methylcytidine2498 in 23S rRNA; MetaCyc 23S-rRNA-2-O-methylcytidine2498; reaction: S-Adenosyl-L-methionine + 23S-rRNA-cytidine-2498 <=> S-Adenosyl-homocysteine + H+ + 23S-rRNA-2-O-methylcytidine2498 (rxn21972)
23S-rRNA-2-O-methylguanosine2251 (cpd21933): formula C11H13N5O11P2R2, charge -2; SMILES *OP(=O)([O-])OC[C@H]1O[C@@H](n2cnc3c(=O)[nH]c(N)nc32)[C@H](OC)[C@@H]1OP(=O)([O-])O*; synonyms 2-O-methylguanosine2251 in 23S rRNA; MetaCyc 23S-rRNA-2-O-methylguanosine2251; reaction: S-Adenosyl-L-methionine + 23S-rRNA-guanine-2551 <=> S-Adenosyl-homocysteine + H+ + 23S-rRNA-2-O-methylguanosine2251 (rxn21971)
23S-rRNA-2-O-methyluridine2552 (cpd21934): formula C10H12N2O12P2R2, charge -2; SMILES *OP(=O)([O-])OC[C@H]1O[C@@H](n2ccc(=O)[nH]c2=O)[C@H](OC)[C@@H]1OP(=O)([O-])O*; synonyms a 2'-O-methyluridine2552 in 23S rRNA; MetaCyc 23S-rRNA-2-O-methyluridine2552; reaction: S-Adenosyl-L-methionine + 23S-rRNA-uridine-2552 <=> S-Adenosyl-homocysteine + H+ + 23S-rRNA-2-O-methyluridine2552 (rxn22185)
23S-rRNA-5-methylcytosine1962 (cpd21936): formula C10H13N3O11P2R2, charge -2; SMILES *OP(=O)([O-])OC[C@H]1O[C@@H](n2cc(C)c(N)nc2=O)[C@H](O)[C@@H]1OP(=O)([O-])O*; synonyms a 5-methylcytosine1962 in 23S rRNA; MetaCyc 23S-rRNA-5-methylcytosine1962; reaction: S-Adenosyl-L-methionine + 23S-rRNA-cytosine-1962 <=> S-Adenosyl-homocysteine + H+ + 23S-rRNA-5-methylcytosine1962 (rxn21984)
23S-rRNA-5-methyluracil1939 (cpd21937): formula C10H12N2O12P2R2, charge -2; SMILES *OP(=O)([O-])OC[C@H]1O[C@@H](n2cc(C)c(=O)[nH]c2=O)[C@H](O)[C@@H]1OP(=O)([O-])O*; synonyms 23S-rRNA 5-methyluridine; a 23S-rRNA 5-methyluridine; a 5-methyluracil in tRNA; a 5-methyluracil1939 in 23S rRNA; a 5-methyluridine in 23S rRNA; a ribothymidine in tRNA; a tRNA containing 5-methyluracil; a tRNA ribothymidine; MetaCyc 23S-rRNA-5-Methyl-Uridines, 23S-rRNA-5-methyluracil1939, tRNA-Ribothymidines; reaction: S-Adenosyl-L-methionine + 23S-rRNA-uracil-1939 <=> S-Adenosyl-homocysteine + H+ + 23S-rRNA-5-methyluracil1939 (rxn21983)
23S-rRNA-5-methyluracil747 (cpd21938): formula C10H12N2O12P2R2, charge -2; SMILES *OP(=O)([O-])OC[C@H]1O[C@@H](n2cc(C)c(=O)[nH]c2=O)[C@H](O)[C@@H]1OP(=O)([O-])O*; synonyms a 5-methyluracil747 in 23S rRNA; MetaCyc 23S-rRNA-5-methyluracil747; reaction: S-Adenosyl-L-methionine + 23S-rRNA-uracil-747 <=> S-Adenosyl-homocysteine + H+ + 23S-rRNA-5-methyluracil747 (rxn21982)
23S-rRNA-N1-methylguanine745 (cpd21940): formula C11H13N5O11P2R2, charge -2; SMILES *OP(=O)([O-])OC[C@H]1O[C@@H](n2cnc3c(=O)n(C)c(N)nc32)[C@H](O)[C@@H]1OP(=O)([O-])O*; MetaCyc 23S-rRNA-N1-methylguanine745; reaction: S-Adenosyl-L-methionine + 23S-rRNA-guanine-745 <=> S-Adenosyl-homocysteine + H+ + 23S-rRNA-N1-methylguanine745 (rxn21963)
23S-rRNA-N1-methylguanine748 (cpd21941): formula C11H13N5O11P2R2, charge -2; SMILES *OP(=O)([O-])OC[C@H]1O[C@@H](n2cnc3c(=O)n(C)c(N)nc32)[C@H](O)[C@@H]1OP(=O)([O-])O*; synonyms an N1-methylguanine748 in 23S rRNA; MetaCyc 23S-rRNA-N1-methylguanine748; reaction: S-Adenosyl-L-methionine + 23S-rRNA-guanine-748 <=> S-Adenosyl-homocysteine + H+ + 23S-rRNA-N1-methylguanine748 (rxn21981)
23S-rRNA-N2-methylguanine1835 (cpd21942): formula C11H13N5O11P2R2, charge -2; SMILES *OP(=O)([O-])OC[C@H]1O[C@@H](n2cnc3c(=O)[nH]c(NC)nc32)[C@H](O)[C@@H]1OP(=O)([O-])O*; synonyms an N2-methylguanine1835  in 23S rRNA; MetaCyc 23S-rRNA-N2-methylguanine1835; reaction: S-Adenosyl-L-methionine + 23S-rRNA-guanine-1835 <=> S-Adenosyl-homocysteine + H+ + 23S-rRNA-N2-methylguanine1835 (rxn22008)
23S-rRNA-N3-methylpseudouridine1915 (cpd21943): formula C10H12N2O12P2R2, charge -2; SMILES *OP(=O)([O-])OC[C@H]1O[C@@H](c2c[nH]c(=O)n(C)c2=O)[C@H](O)[C@@H]1OP(=O)([O-])O*; synonyms a 23S rRNA N3-methylpseudouridine1915; an N3-methyl pseudouridine in rRNA; an N3-methylpseudouridine1915 in 23S rRNA; m3psi; MetaCyc 23S-rRNA-N3-methylpseudouridine1915, N3-Methylated-pseudoU-containing-rRNAs; reaction: S-Adenosyl-L-methionine + 23S-rRNA-pseudouridine1915 <=> S-Adenosyl-homocysteine + H+ + 23S-rRNA-N3-methylpseudouridine1915 (rxn21974)
23S-rRNA-N6-dimethyladenine2085 (cpd21944): formula C12H15N5O10P2R2, charge -2; SMILES *OP(=O)([O-])OC[C@H]1O[C@@H](n2cnc3c(N(C)C)ncnc32)[C@H](O)[C@@H]1OP(=O)([O-])O*; synonyms N6-dimethyladenine2085 in 23S rRNA; an N6-dimethyladenine in rRNA; an rRNA containing N6-dimethyladenine; MetaCyc 23S-rRNA-N6-dimethyladenine2085, N6-dimethyladenine-containing-rRNAs; reaction: 2 S-Adenosyl-L-methionine + 23S-rRNA-adenine-2085 <=> 2 S-Adenosyl-homocysteine + 2 H+ + 23S-rRNA-N6-dimethyladenine2085 (rxn21979)
23S-rRNA-N7-methylguanine-2069 (cpd21946): formula C11H14N5O11P2R2, charge -1; SMILES *OP(=O)([O-])OC[C@H]1O[C@@H](n2c[n+](C)c3c(=O)[nH]c(N)nc32)[C@H](O)[C@@H]1OP(=O)([O-])O*; synonyms an N7-methylguanine2069 in 23S rRNA; MetaCyc 23S-rRNA-N7-methylguanine-2069; reaction: S-Adenosyl-L-methionine + 23S-rRNA-guanine-2069 <=> S-Adenosyl-homocysteine + 23S-rRNA-N7-methylguanine-2069 (rxn26465)
23S-rRNA-adenine-1618 (cpd21947): formula C10H11N5O10P2R2, charge -2; SMILES *OP(=O)([O-])OC[C@H]1O[C@@H](n2cnc3c(N)ncnc32)[C@H](O)[C@@H]1OP(=O)([O-])O*; synonyms adenine1618 in 23S rRNA; MetaCyc 23S-rRNA-adenine-1618; reaction: S-Adenosyl-L-methionine + 23S-rRNA-adenine-1618 <=> S-Adenosyl-homocysteine + H+ + 23S-rRNA-N6-methyladenine1618 (rxn21978)
23S-rRNA-adenine-2085 (cpd21948): formula C10H11N5O10P2R2, charge -2; SMILES *OP(=O)([O-])OC[C@H]1O[C@@H](n2cnc3c(N)ncnc32)[C@H](O)[C@@H]1OP(=O)([O-])O*; synonyms adenine2085 in 23S rRNA; MetaCyc 23S-rRNA-adenine-2085; reaction: 2 S-Adenosyl-L-methionine + 23S-rRNA-adenine-2085 <=> 2 S-Adenosyl-homocysteine + 2 H+ + 23S-rRNA-N6-dimethyladenine2085 (rxn21979)
23S-rRNA-adenosine-1067 (cpd21950): formula C10H11N5O10P2R2, charge -2; SMILES *OP(=O)([O-])OC[C@H]1O[C@@H](n2cnc3c(N)ncnc32)[C@H](O)[C@@H]1OP(=O)([O-])O*; synonyms adenosine1067 in 23S rRNA; MetaCyc 23S-rRNA-adenosine-1067; reaction: S-Adenosyl-L-methionine + 23S-rRNA-adenosine-1067 <=> S-Adenosyl-homocysteine + H+ + 23S-rRNA-2-O-methyladenosine1067 (rxn22927)